MNXR117077: reaction in the MetaNetX namespace

Reaction: 8'-(3,4-dihydroxy-5-alkenyl)phenyl-3-[9'E,11'E,13'Z-pentadecatrienyl]catechol (MNXM15076) + Acceptor (MNXM8975) + 2 H2O (WATER) = a reduced two electron carrier (MNXM36) + O2 (MNXM735438) + 2 3-[(8Z,11E,13Z)-pentadeca-8,11,13-trien-1-yl] )catechol (MNXM8881)
Not balanced or not checked.
Compounds:
- 8'-(3,4-dihydroxy-5-alkenyl)phenyl-3-[9'E,11'E,13'Z-pentadecatrienyl]catechol (MNXM15076; metacycM:CPD-12632), C42H58O4, charge 0, SMILES C/C=C\C=C\C=C/CCCCCCCCC1=C(O)C(O)=CC(C(/C=C/C=C/C=C\C)CCCCCCCC2=CC=CC(O)=C2O)=C1
- Acceptor (MNXM8975; keggC:C00028)
- H2O (WATER; mnx:WATER), H2O, charge 0, SMILES [H]O[H]
- a reduced two electron carrier (MNXM36; metacycM:Donor-H2), H4*, charge 0, SMILES [H][*]([H])([H])[H]
- O2 (MNXM735438; chebi:15379), O2, charge 0, SMILES O=O
- 3-[(8Z,11E,13Z)-pentadeca-8,11,13-trien-1-yl] )catechol (MNXM8881; metacycM:CPD-12620), C21H30O2, charge 0, SMILES C/C=C\C=C\C/C=C\CCCCCCCC1=CC=CC(O)=C1O
EC numbers: 1.10.3

The same reaction in each source database:
- MetaCyc RXN-11661: 2 3-[(8Z,11E,13Z)-pentadeca-8,11,13-trien-1-yl] )catechol + dioxygen + a reduced two electron carrier => 8'-(3,4-dihydroxy-5-alkenyl)phenyl-3-[9'E,11'E,13'Z-pentadecatrienyl]catechol + 2 H2O + an oxidized electron carrier
- ModelSEED rxn42694: O2 + 2 3-(8'Z,11' E,13' Z-pentadecatrienyl )catechol + Donor-H2 = 2 H2O + Acceptor + 8'-(3,4-dihydroxy-5-alkenyl)phenyl-3-[9'E,11'E-pentadecatrienyl]catechol
